acephate
Gallus gallus, Comparative Toxicogenomics Database, MeSH C001969

Acephate results in decreased activity of protein:
- ACHE (PMID 10681099)

Interactions in context:
- asoxime chloride inhibits the reaction [acephate results in decreased activity of ACHE protein] (PMID 10681099)
- pralidoxime inhibits the reaction [acephate results in decreased activity of ACHE protein] (PMID 10681099)
- Trimedoxime inhibits the reaction [acephate results in decreased activity of ACHE protein] (PMID 10681099)
